Amaranth Dye
Danio rerio, Comparative Toxicogenomics Database, MeSH D000548

Effects on cell and tissue processes:
- Amaranth Dye affects hatching, in Ovum, Embryo, Nonmammalian (PMID 31933405)
- Amaranth Dye results in increased negative regulation of heart rate, in Heart (PMID 31933405)
